Reaction: all-trans-Octaprenyl diphosphate + Diphosphate <=> all-trans-Heptaprenyl diphosphate + Isopentenyl diphosphate
KEGG reaction R05611

## Equation
all-trans-Octaprenyl diphosphate + Diphosphate <=> all-trans-Heptaprenyl diphosphate + Isopentenyl diphosphate

## Compounds
* Diphosphate (C00013, H4P2O7)
* Isopentenyl diphosphate (C00129, C5H12O7P2)
* all-trans-Octaprenyl diphosphate (C04146, C40H68O7P2)
* all-trans-Heptaprenyl diphosphate (C04216, C35H60O7P2)

## Substrate-product pairs
* Isopentenyl diphosphate / all-trans-Octaprenyl diphosphate (RC00279)

## Enzymes
* (EC 2.5.1.-)
